References for The Putative Bacterial Porin (PBP) Family (TC 1.B.62)

Reddy, B.L. and M.H. Saier, Jr. (2016). Properties and Phylogeny of 76 Families of Bacterial and Eukaryotic Organellar Outer Membrane Pore-Forming Proteins. PLoS One 11: e0152733.